CSMD3 (Homo sapiens): relations recorded in Comparative Toxicogenomics Database
Gene-to-gene relations here were derived automatically, often by joining two papers through a shared chemical. They need not mean that one gene acts on the other.

CSMD3 has its state changed by CXCL8 [PMID 25435355, 28238931]; HSPA1A [PMID 25435355, 31730894].
CSMD3 is affected by Aflatoxin B2 alpha [PMID 30157460]; Arsenic [PMID 25304211]; aflatoxin B1 [PMID 22100608, 27153756, 30157460]; benzo[a]pyrene [PMID 25435355, 27901495, 30157460]; benzo[e]pyrene [PMID 30157460]; bisphenol A [PMID 31601247]; cyclosporin A [PMID 20106945]; fulvestrant [PMID 31601247]; methapyrilene [PMID 30157460]; paracetamol [PMID 29067470]; valproic acid [PMID 25979313, 29154799].